One lipid class (a kind of glycosyldiradylglycerols), from SwissLipids.
SMILES: O(CC(CO*)O*)*

This is Monohexosyldiglyceride.